granzyme K
KEGG ortholog K08663
Symbol: GZMK
EC: 3.4.21.-

[Functional classification]
- KEGG Orthology (KO) > Brite Hierarchies > Protein families: metabolism > Peptidases and inhibitors
- Peptidases and inhibitors > Serine peptidases > Family S1: chymotrypsin family

[Genes in model organisms]
- Homo sapiens (human): GZMK
- Mus musculus (house mouse): Gzmk
- Rattus norvegicus (rat): Gzmk
- Danio rerio (zebrafish): gzmk, gzma

[References]
- Zhong C et al. Granzyme K inhibits replication of influenza virus through cleaving the nuclear transport complex importin alpha1/beta dimer of infected host cells. Cell Death Differ 19:882-90 (2012) doi:10.1038/cdd.2011.178
